Curated chemical-gene interactions, Comparative Toxicogenomics Database
Organism: Rattus norvegicus

The compound results in decreased expression of mRNA:
- Anxa5, Ap3s2, Appl2, Banp, Bcl2l10, Cald1, Ccr3, Cdkl3, Cep350, Crybb2, Dnah12, Ermp1, Fabp4, Fgf10, Fxyd7, Fzr1, Gabrd, Gcgr, Hbb-b1, Hspa1a, Htr3a, Ifitm2, Inhbb, Itpka, Kat14, Marveld1, Mir320a, Mmp24, Mplkip, Msl1, Nae1, Nat8f5, Ndufs2, Nop16, Nptx1, Nrep, Pde5a, Plekhb1, Pole4, Polr2c, Rap2c, Rgs7, Rmdn3, Rock2, S100a1, Sbp, Sh3bp5, Slc22a17, Slc35e4, Smap2, Spata19, Sulf1, Tph1, Tspan9, Ugt2a1, Vps29, Vtn, Washc4 (PMID 25559034)

The compound results in increased expression of mRNA:
- Abca5, Abcb11, Ambp, C1qb, Cntn5, Cp, Csf3, Ctnnd2, Cyp2a1, Ddn, Fcgr2a, Fgfr3, Flg, Gfap, Gpc1, Gper1, Hmgcr, Hsf1, Hspb1, Htr5b, Id2, Klkb1, Litaf, Mir135a2, Mir27a, Mir27b, Mir98, Mt1a, Nptx2, Npy, Pdlim4, Pebp1, Prl2a1, Ptbp3, Rbp4, Rgs19, Rhob, Rpl41, S100a3, S100a4, S100a6, Slc38a2, Slc5a11, Spp1, Tapbp, Timp1, Timp2, Tinagl1, Tnf, Trh, Vgf, Vom1r102, Zfp180 (PMID 25559034)

Compound: cyclonite (MeSH C009160)
